2,3,7,8-tetrachlorodibenzofuran
Oncorhynchus mykiss, Comparative Toxicogenomics Database, MeSH C014211

2,3,7,8-tetrachlorodibenzofuran results in increased activity of protein:
- AHR2A (PMID 10448124)
